# Polyprotein P1234 (UniProt Q4QXJ8, HMDBP12414); also called P1234, Non-structural polyprotein

Organism: Eastern equine encephalitis virus (strain Florida 91-469)
EC: 2.1.1.-, 2.7.7.-, 3.4.22.-, 3.6.1.15, 3.6.1.74, 3.6.4.13, 3.2.2.-, 2.7.7.19, 2.7.7.48
Specific function: Inactive precursor of the viral replicase, which is activated by cleavages carried out by the viral protease nsP2.The early replication complex formed by the polyprotein P123 and nsP4 synthesizes the minus-strand RNAs (antigenome) (By similarity). Polyprotein P123 is a short-lived polyprotein that accumulates during early stage of infection (Probable). As soon P123 is cleaved into mature proteins, the plus-strand RNAs synthesis begins (By similarity).The early replication complex formed by the polyprotein P123' and nsP4 synthesizes minus-strand RNAs (antigenome) (Probable). Polyprotein P123' is a short-lived polyprotein that accumulates during early stage of infection (Probable). As soon P123' is cleaved into mature proteins, the plus-strand RNAs synthesis begins (Probable).Cytoplasmic capping enzyme that catalyzes two virus-specific reactions: methyltransferase and nsP1 guanylyltransferase (By similarity). mRNA-capping is necessary since all viral RNAs are synthesized in the cytoplasm, and host capping enzymes are restricted to the nucleus (Probable). The enzymatic reaction involves a covalent link between 7-methyl-GMP and nsP1, whereas eukaryotic capping enzymes form a covalent complex only with GMP (Probable). NsP1 capping consists in the following reactions: GTP is first methylated into 7-methyl-GMP and then is covalently linked to nsP1 to form the m7GMp-nsP1 complex from which 7-methyl-GMP complex is transferred to the mRNA to create the cap structure (By similarity). NsP1 is also needed for the initiation of the minus-strand RNAs synthesis (By similarity). Probably serves as a membrane anchor for the replication complex composed of nsP1-nsP4 (By similarity). Nsp1 is needed for the initiation of the minus-strand RNAs synthesis (By similarity). Palmitoylated nsP1 is remodeling host cell cytoskeleton, and induces filopodium-like structure formation at the surface of the host cell (By similarity).Multifunctional protein whose N-terminus is part of the RNA polymerase complex and displays NTPase, RNA triphosphatase and helicase activities (By similarity). NTPase and RNA triphosphatase are involved in viral RNA capping and helicase keeps a check on the dsRNA replication intermediates (By similarity). The C-terminus harbors a protease that specifically cleaves the polyproteins and releases the mature proteins (By similarity). Required for the shutoff of minus-strand RNAs synthesis (By similarity). Inhibits host translation to ensure maximal viral gene expression and evade host immune response (By similarity).Seems to be essential for minus-strand RNAs and subgenomic 26S mRNAs synthesis (By similarity). Displays mono-ADP-ribosylhydrolase activity (By similarity). ADP-ribosylation is a post-translational modification that controls various processes of the host cell and the virus probably needs to revert it for optimal viral replication (By similarity). Binds proteins of FXR and G3BP families and sequesters them into the viral RNA replication complexes thereby inhibiting the formation of host stress granules on viral mRNAs (PubMed:28468889). The nsp3-FXR and nsp3-G3BP complexes bind viral RNAs and probably orchestrate the assembly of viral replication complexes, thanks to the ability of G3BP and FXR family members to self-assemble and bind DNA (Probable).Seems to be essential for minus-strand RNAs and subgenomic 26S mRNAs synthesis (By similarity). Displays mono-ADP-ribosylhydrolase activity (Probable). ADP-ribosylation is a post-translational modification that controls various processes of the host cell and the virus probably needs to revert it for optimal viral replication (Probable). Binds proteins of FXR family and sequesters them into the viral RNA replication complexes thereby inhibiting the formation of host stress granules on viral mRNAs (Probable). The nsp3'-FXR complexes bind viral RNAs and probably orchestrate the assembly of viral replication complexes, thanks to the ability of FXR family members to self-assemble and bind DNA (Probable).RNA dependent RNA polymerase (By similarity). Replicates genomic and antigenomic RNA by recognizing replications specific signals. The early replication complex formed by the polyprotein P123 and nsP4 synthesizes minus-strand RNAs (By similarity). The late replication complex composed of fully processed nsP1-nsP4 is responsible for the production of genomic and subgenomic plus-strand RNAs (By similarity).
Domains: A1pp; (PF01661), RdRP_2 (PF00978), Viral_helicase1 (PF01443), Vmethyltransf (PF01660), Peptidase_C9 (PF01707)

## Gene Ontology
Biological process: transcription, DNA-dependent; 7-methylguanosine mRNA capping; suppression by virus of host RNA polymerase II activity; viral RNA genome replication
Cellular component: membrane; host cell cytoplasmic vesicle membrane; host cell filopodium; host cell nucleus; host cell plasma membrane
Molecular function: metal ion binding; ATP binding; RNA binding; GTP binding; RNA helicase activity; nucleoside-triphosphatase activity; polynucleotide adenylyltransferase activity; polynucleotide 5'-phosphatase activity; RNA-directed RNA polymerase activity; cysteine-type peptidase activity; mRNA methyltransferase activity

## References
PMID 16147892, PMID 28468889